Participants:
- L-methionyl-L-alanine [Met-Ala zwitterion] (outside): CHEBI:74394; formula C8H16N2O3S, charge 0; SMILES CSCC[C@H]([NH3+])C(=O)N[C@@H](C)C(=O)[O-]
- ATP [ATP(4−)]: CHEBI:30616; formula C10H12N5O13P3, charge -4; SMILES Nc1ncnc2c1ncn2[C@@H]1O[C@H](COP(=O)([O-])OP(=O)([O-])OP(=O)([O-])[O-])[C@@H](O)[C@H]1O
- H2O [water]: CHEBI:15377; formula H2O, charge 0; SMILES O
- L-methionyl-L-alanine [Met-Ala zwitterion] (inside): CHEBI:74394; formula C8H16N2O3S, charge 0; SMILES CSCC[C@H]([NH3+])C(=O)N[C@@H](C)C(=O)[O-]
- ADP [ADP(3−)]: CHEBI:456216; formula C10H12N5O10P2, charge -3; SMILES Nc1ncnc2c1ncn2[C@@H]1O[C@H](COP(=O)([O-])OP(=O)([O-])[O-])[C@@H](O)[C@H]1O
- phosphate [hydrogenphosphate]: CHEBI:43474; formula HO4P, charge -2; SMILES O=P([O-])([O-])O
- H(+) [hydron]: CHEBI:15378; formula H, charge 1; SMILES [H+]
Reaction SMILES (left to right): CSCC[C@H]([NH3+])C(=O)N[C@@H](C)C(=O)[O-].NC1=NC=NC2=C1N=CN2[C@@H]1O[C@H](COP(=O)([O-])OP(=O)([O-])OP(=O)([O-])[O-])[C@@H](O)[C@H]1O.[H]O[H]>>CSCC[C@H]([NH3+])C(=O)N[C@@H](C)C(=O)[O-].NC1=NC=NC2=C1N=CN2[C@@H]1O[C@H](COP(=O)([O-])OP(=O)([O-])[O-])[C@@H](O)[C@H]1O.O=P([O-])([O-])O.[H+]
Status: approved, transport across a membrane, chemically balanced.

Literature: PMID:18667554

These participants make up RHEA:37327: L-methionyl-L-alanine(out) + ATP + H2O = L-methionyl-L-alanine(in) + ADP + phosphate + H(+)
